Organism: Buchnera aphidicola subsp. Acyrthosiphon pisum (strain 5A)

Sub-pathway: AMP from IMP
Step 1 of 2: Adenylosuccinate synthetase, gene purA (BUAP5A_559), UniProt B8D8D0, EC 6.3.4.4
  IMP + L-aspartate + GTP = N(6)-(1,2-dicarboxyethyl)-AMP + GDP + phosphate + 2 H(+) [RHEA:15753]
  Cofactors: Mg(2+)
  Location: Cytoplasm
  Evidence for the pathway: by sequence model

Pathway: AMP biosynthesis via de novo pathway (purine metabolism) in Buchnera aphidicola subsp. Acyrthosiphon pisum (strain 5A).
